NADP+ + D-Glucose = NADPH + D-Glucono-1,5-lactone ( Pentose phosphate cycle )

Organism: Homo sapiens
Source: INOH (Pathway Commons 12) MI0036621

Steps:

(1) Oxidation/reduction
Inputs: D-Glucose + NADP+
Outputs: D-Glucono-1,5-lactone + NADPH
Reversible.
Compartment: cell
Catalysed by: H6PD
Where:
  D-Glucose = D-glucopyranose

Participating genes (1): H6PD